16-ketoestrone
Homo sapiens, Comparative Toxicogenomics Database, MeSH C002591

16-ketoestrone binds to protein:
- ESR2 (PMID 16728493)

Interactions in context:
- AKR1A1 protein results in increased reduction of 16-ketoestrone (PMID 10510318)
- AKR1B1 protein results in increased reduction of 16-ketoestrone (PMID 10510318)
- AKR7A2 protein results in increased reduction of 16-ketoestrone (PMID 10510318)
